N(delta)-hydroxy-N(omega)-methyl-N(omega)-nitroso-L-citrulline (cpd38400) in ModelSEED biochemistry

formula C7H14N4O5, charge 0; SMILES CN(N=O)C(=O)N(O)CCC[C@H]([NH3+])C(=O)[O-]; InChIKey MWLMDLOPROTZCL-YFKPBYRVSA-N

Synonyms: Ndelta-hydroxy-Nomega-methyl-Nomega'-nitroso-L-citrulline

MetaCyc CPD-24772; ChEBI 143209

Formed in:
- 2 NADH + 3 O2 + H+ + Ngamma-Monomethyl-L-arginine => 3 H2O + 2 NAD + N(delta)-hydroxy-N(omega)-methyl-N(omega)-nitroso-L-citrulline (rxn56653)
- O2 + N(delta)-hydroxy-N(omega)-hydroxy-N(omega)-methyl-L-arginine => H2O + N(delta)-hydroxy-N(omega)-methyl-N(omega)-nitroso-L-citrulline (rxn56656)
Consumed in:
- 2 H+ + Donor-H2 + 2 N(delta)-hydroxy-N(omega)-methyl-N(omega)-nitroso-L-citrulline <=> 2 NO + Sulfur-Acceptors + 2 N(delta)-hydroxy-N(omega)-methyl-L-citrulline (rxn56657)
- RH + N(delta)-hydroxy-N(omega)-methyl-N(omega)-nitroso-L-citrulline <=> NO + Acceptor + N(delta)-hydroxy-N(omega)-methyl-L-citrulline (rxn57544)
- Acceptor + alpha-D-glucosamine + N(delta)-hydroxy-N(omega)-methyl-N(omega)-nitroso-L-citrulline <=> L-Glutamine + H+ + Zanosar + Donor-H2 (rxn59439)